TRGV2 (Homo sapiens): relations recorded in Comparative Toxicogenomics Database

TRGV2 is affected by S-(1,2-dichlorovinyl)-L-cysteine [PMID 35811015]; benzo[a]pyrene [PMID 22178795]; lipopolysaccharide [PMID 35811015].